gsk3
Schizosaccharomyces pombe, Gene Ontology annotations (PomBase)

Regulator gene: SPAC1687.15, serine/threonine protein kinase Gsk3

Targets (1):
- gsk3 (SPAC1687.15), serine/threonine protein kinase Gsk3: target of protein tyrosine kinase activity, direct assay, PMID 8524294
